# Very-long-chain acyl-CoA
KEGG compound C20876

[Properties]
* Formula: C26H43N7O17P3SR

[Reactions]
* Very-long-chain acyl-CoA + Malonyl-CoA <=> Very-long-chain 3-oxoacyl-CoA + CO2 + CoA (R10825, EC 2.3.1.199)
* Very-long-chain acyl-CoA + NADP+ <=> Very-long-chain trans-2,3-dehydroacyl-CoA + NADPH + H+ (R10828, EC 1.3.1.93)
* Acetyl-CoA + n Malonyl-CoA + n NADPH + n NADH + 2n H+ <=> Very-long-chain acyl-CoA + n CoA + n CO2 + n NADP+ + n NAD+ + n H2O (R13255, EC 2.3.1.-)
* ATP + Very-long-chain acyl-CoA + HCO3- <=> ADP + Orthophosphate + Very-long-chain alpha-carboxyacyl-CoA (R13256, EC 6.4.1.-)

[Pathways]
* Fatty acid elongation (map00062)
* Mycolic acid biosynthesis (map00074)
* Metabolic pathways (map01100)
* Biosynthesis of secondary metabolites (map01110)

[Modules]
* Mycolic acid biosynthesis, meromycolic acid + alpha-carboxyacyl-CoA + trehalose => TMM => TDM/mAGP/GMM (M00887)

[Networks]
* beta-Oxidation in peroxisome (nt06021)

[Comment]
* Generic compound in reaction hierarchy

[Cross-references]
* PubChem: 254741342
